CENPO (Homo sapiens): relations recorded in Comparative Toxicogenomics Database
Gene-to-gene relations here were derived automatically, often by joining two papers through a shared chemical. They need not mean that one gene acts on the other.

CENPO has its expression controlled by INS [PMID 28628672]; PPARA [PMID 19710929].
CENPO is affected by 2,3,7,8-tetrachlorodibenzodioxine [PMID 22574217]; 3-isobutyl-1-methyl-7H-xanthine [PMID 28628672]; 4,4'-sulfonyldiphenol [PMID 28628672]; 5-azacytidine [PMID 19194470]; Copper [PMID 20971185]; Dasatinib [PMID 20579391]; Enterolactone [PMID 19167446]; FR900359 [PMID 37730182]; Resveratrol [PMID 19167446, 23557933]; aflatoxin B1 [PMID 22100608, 27153756]; all-trans-retinoic acid [PMID 33167477]; aristolochic acid A [PMID 33212167]; atrazine [PMID 22378314]; benzo[a]pyrene [PMID 32234424]; bisphenol A [PMID 25181051, 29275510]; cadmium atom [PMID 35301059]; caffeine [PMID 35688186]; calcitriol [PMID 21592394]; coumestrol [PMID 19167446]; dexamethasone [PMID 28628672]; doxorubicin [PMID 29803840]; indometacin [PMID 28628672]; methyl methanesulfonate [PMID 23649840]; niclosamide [PMID 36318118]; paracetamol [PMID 22230336, 29067470].
CENPO is affected by pirinixic acid [PMID 19710929]; propanal [PMID 26079696]; sodium arsenite [PMID 28589171, 34032870]; sunitinib [PMID 31533062]; testosterone [PMID 21592394].